Kinetic measurements of one enzymatic reaction
Homo sapiens: pyrroline-5-carboxylate reductase (EC 1.5.1.2).
  forward direction; rate law Michaelis-Menten; recombinant; pH 9, 25 °C; concentration(NADP+) 0.001 M, Km(Thioproline) 0.00126 ± 3.2e-05 M, concentration(unknown compound) 0.0005 M, kcat 55 s^-1, concentration(Thioproline) 0.0002 to 0.01 M
  forward direction; rate law Michaelis-Menten; recombinant; pH 9, 25 °C; kcat 55 s^-1, concentration(unknown compound) 0.0005 M, Km(NADP+) 0.00306 ± 4.2e-05 M, concentration(Thioproline) 0.001 M, concentration(NADP+) 0.0001 to 0.008 M
Homo sapiens: pyrroline-5-carboxylate reductase (EC 1.5.1.2), PYCR1 (P32322). Source: Crystal structure of human pyrroline-5-carboxylate reductase (PMID 16730026).
  forward direction; tissue hepatoma cell
  values for mutant isoenzyme PYCR1 E221A, pH 9.0, 25.0 °C: Km(Thioproline) 0.00073 M, Km(NADP+) 0.00048 M, kcat(Thioproline) 13 s^-1, kcat(NADP+) 13 s^-1
  values for wildtype isoenzyme PYCR1, pH 9.0, 25.0 °C: Km(Thioproline) 0.00126 M, Km(NADP+) 0.00306 M, kcat(Thioproline) 55 s^-1, kcat(NADP+) 55 s^-1

Reaction: NADP+ + Thioproline <-> H+ + NADPH + 1-Thiopyrroline-5-carboxylate (SABIO-RK)
MetaNetX Reaction: MNXR130201